Herrgård2008_MetabolicNetwork_Yeast (BioModels MODEL0072364382): Other Amino Acid Metabolism
Organism: Saccharomyces cerevisiae
26 reactions.

1. Aminobutyraldehyde dehydrogenase, mitochondrial (71), EC 1.2.1.3
   4-Aminobutanal + H2O + NAD+ <-> 4-Aminobutanoate + 2 H+ + NADH  (mitochondrion)

2. Aminobutyraldehyde dehydrogenase, mitochondrial (1329), EC 1.2.1.3
   4-Aminobutanal + H2O + NAD+ <-> 4-Aminobutanoate + 2 H+ + NADH  (mitochondrion)

3. N-acetylputrescine: oxygen oxireductase (deaminating) (212)
   N-Acetylputrescine + H2O + O2 <-> Hydrogen peroxide + N4-Acetylaminobutanal + Ammonium  (cytoplasm)

4. N4-Acetylaminobutanal:NAD+ oxidoreductase (896)
   H2O + N4-Acetylaminobutanal + NAD+ <-> 4-Acetamidobutanoate + 2 H+ + NADH  (cytoplasm)

5. 4-acetamidobutyrate deacetylase (64)
   4-Acetamidobutanoate + H2O <-> 4-Aminobutanoate + Acetate  (cytoplasm)

6. glycylpeptide N-tetradecanoyltransferase (650), EC 2.3.1.97
   Glycylpeptide + Tetradecanoyl-CoA (n-C14:0CoA) <-> CoA + N-Tetradecanoylglycylpeptide  (cytoplasm)

7. nitrilase (964)
   alpha-Aminopropiononitrile + 2 H2O <-> L-Alanine + Ammonium  (cytoplasm)

8. g-glutamyltransferase (698), EC 2.3.2.2
   L-Alanine + Reduced glutathione <-> Cys-Gly + 5-L-Glutamyl-L-alanine  (cytoplasm)

9. nitrilase (1634)
   alpha-Aminopropiononitrile + 2 H2O <-> L-Alanine + Ammonium  (cytoplasm)

10. nitrilase (1635)
   alpha-Aminopropiononitrile + 2 H2O <-> L-Alanine + Ammonium  (cytoplasm)

11. nitrilase (965)
   gamma-Amino-gamma-cyanobutanoate + 2 H2O <-> L-Glutamate + Ammonium  (cytoplasm)

12. gamma-glutamylcysteine synthetase (652), EC 6.3.2.2
   ATP + L-Cysteine + L-Glutamate <-> ADP + gamma-L-Glutamyl-L-cysteine + H+ + Phosphate  (cytoplasm)

13. glutathione synthetase (697), EC 6.3.2.3
   ATP + gamma-L-Glutamyl-L-cysteine + Glycine <-> ADP + Reduced glutathione + H+ + Phosphate  (cytoplasm)

14. glutathione oxidoreductase (690), EC 1.8.1.7
   Oxidized glutathione + H+ + NADPH <-> 2 Reduced glutathione + NADP+  (cytoplasm)

15. glutathione peridoxase (693), EC 1.11.1.9
   2 Reduced glutathione + Hydrogen peroxide <-> Oxidized glutathione + 2 H2O  (cytoplasm)

16. glutathione oxidoreductase (1536), EC 1.8.1.7
   Oxidized glutathione + H+ + NADPH <-> 2 Reduced glutathione + NADP+  (cytoplasm)

17. glutathione oxidoreductase (1537), EC 1.8.1.7
   Oxidized glutathione + H+ + NADPH <-> 2 Reduced glutathione + NADP+  (cytoplasm)

18. glutathione oxidoreductase (1538), EC 1.8.1.7
   Oxidized glutathione + H+ + NADPH <-> 2 Reduced glutathione + NADP+  (cytoplasm)

19. glutathione peridoxase (1539), EC 1.11.1.15
   2 Reduced glutathione + Hydrogen peroxide <-> Oxidized glutathione + 2 H2O  (cytoplasm)

20. glutathione peridoxase (1540)
   2 Reduced glutathione + Hydrogen peroxide <-> Oxidized glutathione + 2 H2O  (cytoplasm)

21. glutathione peridoxase (1541)
   2 Reduced glutathione + Hydrogen peroxide <-> Oxidized glutathione + 2 H2O  (cytoplasm)

22. glutathione peridoxase (1542), EC 1.11.1.9
   2 Reduced glutathione + Hydrogen peroxide <-> Oxidized glutathione + 2 H2O  (cytoplasm)

23. nitrilase (1636)
   gamma-Amino-gamma-cyanobutanoate + 2 H2O <-> L-Glutamate + Ammonium  (cytoplasm)

24. nitrilase (1637)
   gamma-Amino-gamma-cyanobutanoate + 2 H2O <-> L-Glutamate + Ammonium  (cytoplasm)

25. Peptide alpha-N-acetyltransferase (1013), EC 2.3.1.88
   Acetyl-CoA + peptide <-> Nalpha-Acetylpeptide + CoA + H+  (cytoplasm)

26. Peptide alpha-N-acetyltransferase (1649)
   Acetyl-CoA + peptide <-> Nalpha-Acetylpeptide + CoA + H+  (cytoplasm)